Reaction: an (8Z,11Z,14Z)-icosatrienoyl-containing glycerolipid (MNXM146020) + 2 FERRICYTOCHROME-B5 (MNXM726595) + 2 H2O (WATER) = an (11Z,14Z)-icosadienoyl-containing glycerolipid (MNXM146659) + 2 FERROCYTOCHROME-B5 (MNXM726613) + O2 (MNXM735438)
Not balanced or not checked.

The same reaction in each source database:
- ModelSEED: O2 + 2 H+ + 2 FERROCYTOCHROME-B5 + a [glycerolipid]-(11Z,14Z)-icosa-11,14-dienoate = 2 H2O + 2 FERRICYTOCHROME-B5 + CPD-17283

Names: acyl-lipid (11-3)-desaturase
EC numbers: 1.14.19.4 (acyl-lipid (11-3)-desaturase)
Source identifiers: ModelSEED rxn46128
MetaNetX MNXR186700
